Enzyme: 3-demethoxyubiquinone 3-hydroxylase (NADH)
EC 1.14.13.253
Class: Oxidoreductases > Acting on paired donors, with incorporation or reduction of molecular oxygen > With NADH or NADPH as one donor, and incorporation of one atom of oxygen into the other donor
Systematic name: 5-methoxy-2-methyl-3-(all-trans-polyprenyl)benzoquinone,NADH:oxygen oxidoreductase (5-hydroxylating)
Also called: COQ7

Reaction:
- 5-methoxy-2-methyl-3-(all-trans-polyprenyl)benzoquinone + NADH + O2 = 3-demethylubiquinone-n + NAD+ + H2O

Reactions in KEGG:
- 2-Polyprenyl-3-methyl-6-methoxy-1,4-benzoquinone + NADH + Oxygen <=> 2-Polyprenyl-3-methyl-5-hydroxy-6-methoxy-1,4-benzoquinone + NAD+ + H2O (R13408)

Substrates:
- 5-methoxy-2-methyl-3-(all-trans-polyprenyl)benzoquinone; NADH; O2

Products:
- 3-demethylubiquinone-n; NAD+; H2O

Pathways:
- Ubiquinone and other terpenoid-quinone biosynthesis (map00130)
- Metabolic pathways (map01100)
- Biosynthesis of secondary metabolites (map01110)

Comment:
- The enzyme, found in eukaryotes, is involved in the biosynthesis of ubiquinone. The vertebrate enzyme has no activity with 5-methoxy-2-methyl-3-(all-trans-polyprenyl)benzene-1,4-diol (cf. EC 1.14.99.60, 3-demethoxyubiquinol 3-hydroxylase). The number of isoprenoid subunits in the side chain varies in different species. The enzyme does not have any specificity concerning the length of the polyprenyl tail, and accepts tails of various lengths with similar efficiency.

Orthologs:
- 3-demethoxyubiquinone 3-hydroxylase (NADH) (COQ7, K28034): human COQ7; budding yeast CAT5

History:
- EC 1.14.13.253 created 2024

References:
- Lu TT et al. Aging-associated enzyme human clock-1: substrate-mediated reduction of the diiron center for 5-demethoxyubiquinone hydroxylation. Biochemistry 52:2236-44 (2013) PMID:23445365
- Nicoll CR et al. In vitro construction of the COQ metabolon unveils the molecular determinants of coenzyme Q biosynthesis. Nat Catal 7:148-160 (2024) PMID:38425362
